NUP98 (nucleoporin 98kDa)
Signalling relations curated in SPIKE. Organism: Homo sapiens.

- Member of: Nup107 complex  (complex); Nuclear Pore Complex (NPC) (complex)
- Interacts with: MOB1A (Y2H) [PMID 17145710, 17353931]; NXF1 (IP) [PMID 10668806, 16713569]; NUP107 (Y2H) [PMID 17145710]; NUP133 (Y2H) [PMID 17145710]; QRICH2 (Y2H) [PMID 17145710]; APC (Y2H) [PMID 20936779]; PSMA3 (IP) [PMID 16713569]; ALK (Y2H) [PMID 17145710]; SCYL1 (IP) [PMID 16713569]; PARP11 (IP) [PMID 17353931]